Pathway figure: 8-HD and inflammatory signaling pathways
Paper: The Antioxidant and Anti-Inflammatory Activities of 8-Hydroxydaidzein (8-HD) in Activated Macrophage-Like RAW264.7 Cells. Eunji Kim, et al. Int J Mol Sci. 2018 Jul;19(7):1828. PMC6073157, F6

Caption: The regulatory effects of 8-HD on inflammatory signaling pathways. In the AP-1 signaling pathway, 8-HD suppresses the activity of TAK1, and subsequently, the transcriptional activity of c-Fos is also inhibited.
